Gucy2f
Organism: Mus musculus
Protein name: Retinal guanylyl cyclase 2

Ligands in cell-cell communication lists:
1. Guca1a (Guanylyl cyclase-activating protein 1): listed by OmniPath ligrecextra; stimulation
2. Guca1b (Guanylyl cyclase-activating protein 2): listed by OmniPath ligrecextra; stimulation; PMID 9698373